Trehalose biosynthesis in Shigella sonnei (strain Ss046)

Class: Glycan biosynthesis

Member: Trehalose-6-phosphate synthase, gene otsA (SSON_1221), UniProt Q3Z2S4, EC 2.4.1.15
  D-glucose 6-phosphate + UDP-alpha-D-glucose = alpha,alpha-trehalose 6-phosphate + UDP + H(+) [RHEA:18889]
  Function: Probably involved in the osmoprotection via the biosynthesis of trehalose. Catalyzes the transfer of glucose from UDP-alpha-D-glucose (UDP-Glc) to D-glucose 6-phosphate (Glc-6-P) to form trehalose-6-phosphate. Acts with retention of the anomeric configuration of the UDP-sugar donor.
  Evidence for the pathway: by similarity
